L-threonine biosynthesis in Blochmanniella pennsylvanica (strain BPEN)

Class: Amino-acid biosynthesis

Sub-pathway: L-threonine from L-aspartate
Step 4 of 5: Homoserine kinase, gene thrB (BPEN_116), UniProt Q493S9, EC 2.7.1.39
  L-homoserine + ATP = O-phospho-L-homoserine + ADP + H(+) [RHEA:13985]
  Location: Cytoplasm
  Evidence for the pathway: by sequence model
